Reaction: H(+) [side 1] + ADP [side 1] + guanidinoacetate [side 1] + phosphate [side 1] = ATP [side 1] + guanidinoacetate [side 2] + H2O [side 1]
Mass and charge balanced. Transport between compartments.
Compounds:
- H(+) (MNXM1; mnx:PROTON), H, charge 1, SMILES [H+]
- ADP (MNXM40333; chebi:456216), C10H12N5O10P2, charge -3, SMILES NC1=NC=NC2=C1N=CN2[C@@H]1O[C@H](COP(=O)([O-])OP(=O)([O-])[O-])[C@@H](O)[C@H]1O
- guanidinoacetate (MNXM730869; chebi:57742), C3H7N3O2, charge 0, SMILES NC(=[NH2+])NCC(=O)[O-]
- phosphate (MNXM9; chebi:43474), HO4P, charge -2, SMILES [H]OP(=O)([O-])[O-]
- ATP (MNXM3; chebi:30616), C10H12N5O13P3, charge -4, SMILES NC1=NC=NC2=C1N=CN2[C@@H]1O[C@H](COP(=O)([O-])OP(=O)([O-])OP(=O)([O-])[O-])[C@@H](O)[C@H]1O
- H2O (WATER; mnx:WATER), H2O, charge 0, SMILES [H]O[H]

The same reaction in each source database:
- BiGG: ADP C10H12N5O10P2 [cytosol] + H+ [cytosol] + Phosphate [cytosol] + Guanidinoacetate [cytosol] = ATP C10H12N5O13P3 [cytosol] + H2O H2O [cytosol] + Guanidinoacetate [periplasm]

Names: Guanidinoacetate transport via ABC system periplasm

Source identifiers: BiGG GUDACabcpp
MetaNetX MNXR157979
